Pathway figure: Current Implications of microRNAs in Genome Stability and Stress Responses of Ovarian Cancer
Paper: Current Implications of microRNAs in Genome Stability and Stress Responses of Ovarian Cancer. Arkadiusz Gajek, et al. Cancers (Basel). 2021 Jun;13(11):2690. PMC8199164, F4
Candidate Homo sapiens genes, from OCR of the figure and alias matching: H2AX, MDC1, PLK4, TIMELESS, MIR708, RAD50, MRE11, ATR, RNF8, RNF168, BRCA1, NRP1, RAD51, MIR182, MIR200C, REV1

Caption: MiRNAs’ involvement in the DNA damage response in ovarian cancer. DNA synthesis inhibition or damage induces checkpoint responses. PARP and checkpoint proteins controlled by the ATR–CHK1 pathway prevent fork collapse, replication stress, and genome instability. DDR-related proteins that are MiRNAs recognizable are shown in blue box.
